# SET
Organism: Homo sapiens
Identifier: Q01105
Protein name: Protein SET

Regulation collected from pathway and interaction resources:
GZMA (Granzyme A) inhibits SET [BioGRID, HINT, HPRD, InnateDB, SIGNOR, SPIKE; PMID 11555662, 19059912, 9256474, 19254476, 16189514]
CSNK2A1 (Casein kinase II subunit alpha) inhibits SET [HINT, SIGNOR, SPIKE, iPTMnet; PMID 17309103, 35271311, 23374587]
PIK3CG (Phosphatidylinositol 4,5-bisphosphate 3-kinase catalytic subunit gamma isoform) activates SET [PhosphoSite, SIGNOR, iPTMnet; PMID 21419339, 30917007, 8131851]
CDK1 (Cyclin-dependent kinase 1) acts on SET [InnateDB, PhosphoSite; PMID 16474839, 31097686]
CDK5 (Cyclin-dependent kinase 5) acts on SET [HPRD, PhosphoPoint, SPIKE; PMID 11741927, 16189514]
RAC1 (Ras-related C3 botulinum toxin substrate 1) activates SET [HINT, HPRD, IntAct, SPIKE; PMID 17245428, 23195690]
SETBP1 (SET-binding protein) activates SET [HPRD, Lit-BM-17, SIGNOR; PMID 11231286, 22566606]
CLN8 (Protein CLN8) inhibits SET [SIGNOR; PMID 30453012]
CSNK2A2 (Casein kinase II subunit alpha') inhibits SET [SIGNOR, iPTMnet; PMID 23374587]
CSNK2B (Casein kinase II subunit beta) inhibits SET [SIGNOR, iPTMnet; PMID 23374587]
PRKD2 (Serine/threonine-protein kinase D2) inhibits SET [PhosphoSite, SIGNOR, iPTMnet; PMID 23251465]
Signalling regulators without a cited paper, each activates SET: CDK6, CDK7 [Wang]
Signalling regulators without a cited paper, each inhibits SET: HNRNPA2B1 [Wang]
SERTAD1 (SERTA domain-containing protein 1) induces transcription of SET [TRRUST; PMID 20570897]
ZNF331 (Zinc finger protein 331) represses transcription of SET [NTNU.Curated; PMID 22370639]
hsa-miR-125b targets the mRNA of SET [miRTarBase; PMID 27383536]
hsa-miR-199b-5p targets the mRNA of SET [miR2Disease, miRTarBase, miRecords; PMID 19900756]
C1QTNF9B-AS1 acts on SET [LncRNADisease; PMID 15930275]
Phosphorylation at Ser7 by CDK1 [PhosphoSite]
Phosphorylation at Ser9 by CSNK2A2 [SIGNOR; PMID 23374587]; CSNK2B [SIGNOR; PMID 23374587]; CSNK2A1 [PhosphoSite, SIGNOR; PMID 23374587]; PIK3CG [PhosphoSite]
Phosphorylation at Ser93 by PIK3CG [PhosphoSite]
Phosphorylation at Ser171 by PRKD2 [PhosphoSite]
Binding partners, no direction known: ANP32A [BioGRID, HINT, HPRD, InnateDB, SPIKE; PMID 17142970, 11163245, 11555662, 11909973, 16713569]; APEX1 [HPRD, SPIKE; PMID 12524539, 12628186, 16189514]; CDK5R1 [HPRD, SPIKE; PMID 11741927, 16189514]; CDKN1A [BioGRID, HINT, HPRD, InnateDB, SPIKE; PMID 12407107, 16474839, 16189514]; FAM111B [HINT, HuRI, IntAct; PMID 33961781, 25416956]; GZMK [HINT, InnateDB; PMID 17008916, 19059912, 20876349]; H1-1 [BioGRID, HINT; PMID 21940793, 30902546, 33961781]; HMGB2 [Cui2007, HPRD, SPIKE, Wang; PMID 11909973, 16189514]; KMT2A [HINT, HPRD, Lit-BM-17, MPPI; PMID 33961781, 9353299]; PPP2R1B [HPRD, MPPI; PMID 9353299]; PTMA [HPRD, Lit-BM-17, SPIKE; PMID 15556635, 16189514]; REPIN1 [HINT, HuRI; PMID 33961781]; SET [BioGRID, DIP, HINT, HPRD; PMID 10390352, 10490631, 17360516, 12524539, 17245428]; SGO2 [HINT, HuRI, SPIKE; PMID 16541025, 33961781, 17145710]; TAF1A [HINT, HPRD, SPIKE; PMID 11163245, 17318177, 16189514]; TAF1C [IntAct, SPIKE; PMID 17318177]; TBP [IntAct, SPIKE; PMID 17318177]; THAP7 [HPRD, HuRI, IntAct, SPIKE; PMID 16189514, 21988832, 25416956, 31515488]; UBTF [IntAct, Lit-BM-17, SPIKE; PMID 17318177]

Intercellular roles and location: intracellular